Pathway: S-adenosyl-L-methionine biosynthesis
Organism: Bos taurus (Bovine)

Class: Amino-acid biosynthesis

Sub-pathway: S-adenosyl-L-methionine from L-methionine
Step 1 of 1: S-adenosylmethionine synthase isoform type-1, gene MAT1A, UniProt Q2KJC6, EC 2.5.1.6
  L-methionine + ATP + H2O = S-adenosyl-L-methionine + phosphate + diphosphate [RHEA:21080]
  Cofactors: Mg(2+), K(+)
  Evidence for the pathway: by similarity
Step 1 of 1: Methionine adenosyltransferase 2 subunit beta, gene MAT2B, UniProt Q29RI9
  Function: Regulatory subunit of S-adenosylmethionine synthetase 2, an enzyme that catalyzes the formation of S-adenosylmethionine from methionine and ATP. Regulates MAT2A catalytic activity by changing its kinetic properties, increasing its affinity for L-methionine. Can bind NADP (in vitro).
  Evidence for the pathway: by similarity
